# 12ADT-Asp
KEGG compound C21580

Properties:
- Formula: C46H72N2O15
- Exact mass: 892.4933
- Mol weight: 893.07

Classification:
- Prodrugs [br08324.html]

Cross-references:
- CAS: 1172636-20-2
- PubChem: 340076561
